4-hydroxymandelate synthase
EC 1.13.11.46
Class: Oxidoreductases > Acting on single donors with incorporation of molecular oxygen (oxygenases) > With incorporation of two atoms of oxygen
Systematic name: (S)-4-hydroxyphenylpyruvate:oxygen oxidoreductase (decarboxylating)
Also called: 4-hydroxyphenylpyruvate dioxygenase II

Reaction:
  4-hydroxyphenylpyruvate + O2 = (S)-4-hydroxymandelate + CO2

Reactions in KEGG:
  3-(4-Hydroxyphenyl)pyruvate + Oxygen <=> 4-Hydroxymandelate + CO2 (R05778)
  3-(4-Hydroxyphenyl)pyruvate + Oxygen <=> (S)-4-Hydroxymandelate + CO2 (R06632)

Substrates:
  4-hydroxyphenylpyruvate; O2

Products:
  (S)-4-hydroxymandelate; CO2

Pathways:
  Monobactam biosynthesis (map00261)
  Biosynthesis of vancomycin group antibiotics (map01055)
  Metabolic pathways (map01100)
  Biosynthesis of secondary metabolites (map01110)

Comment:
  Requires Fe2+. Involved in the biosynthesis of the vancomycin group of glycopeptide antibiotics.

Orthologs:
  4-hydroxymandelate synthase (HPDL, K24788): human HPDL
  4-hydroxymandelate synthase (hmaS, nocF, K16421)

History:
  EC 1.13.11.46 created 2001

References:
  Hubbard BK et al. Biosynthesis of L-p-hydroxyphenylglycine, a non-proteinogenic amino acid constituent of peptide antibiotics. Chem Biol 7:931-42 (2000) PMID:11137816
  Choroba OW et al. Biosynthesis of the vancomycin group of antibiotics: involvement of an unusual dioxygenase in the pathway to (S)-4-hydroxyphenylglycine. J Am Chem Soc 122:5389-5390 (2000)
